MNXR130261: butyrate--acetoacetate CoA-transferase

Reaction: acetoacetyl-CoA + pentanoate = pentanoyl-CoA + acetoacetate
Mass and charge balanced.
Compounds:
- acetoacetyl-CoA (MNXM1103802; chebi:57286), C25H36N7O18P3S, charge -4, SMILES CC(=O)CC(=O)SCCNC(=O)CCNC(=O)[C@H](O)C(C)(C)COP(=O)([O-])OP(=O)([O-])OC[C@H]1O[C@@H](N2C=NC3=C2N=CN=C3N)[C@H](O)[C@@H]1OP(=O)([O-])[O-]
- pentanoate (MNXM3382; chebi:31011), C5H9O2, charge -1, SMILES CCCCC(=O)[O-]
- pentanoyl-CoA (MNXM1104372; chebi:57389), C26H40N7O17P3S, charge -4, SMILES CCCCC(=O)SCCNC(=O)CCNC(=O)[C@H](O)C(C)(C)COP(=O)([O-])OP(=O)([O-])OC[C@H]1O[C@@H](N2C=NC3=C2N=CN=C3N)[C@H](O)[C@@H]1OP(=O)([O-])[O-]
- acetoacetate (MNXM729595; chebi:13705), C4H5O3, charge -1, SMILES CC(=O)CC(=O)[O-]
EC numbers: 2.8.3.9 (butyrate--acetoacetate CoA-transferase)

The same reaction in each source database:
- SABIO-RK 11110: Acetoacetyl-CoA + Pentanoate = Acetoacetate + Pentanoyl-CoA
